A KEGG ortholog group

Pathways
  ATP-dependent chromatin remodeling (map03082)

Functional classification
  KEGG Orthology (KO) > Brite Hierarchies > Protein families: genetic information processing > Chromosome and associated proteins
  Chromosome and associated proteins > Eukaryotic type > Histone modification proteins > HAT complexes > TIP60 complex
  Chromosome and associated proteins > Eukaryotic type > Histone modification proteins > HAT complexes > HBO1 complex
  Chromosome and associated proteins > Eukaryotic type > Histone modification proteins > HAT complexes > MOZ/MORF complex
  Chromosome and associated proteins > Eukaryotic type > Histone modification proteins > HAT complexes > NuA4 complex

This ortholog is chromatin modification-related protein EAF6.
KEGG ortholog K11344
Symbol: MEAF6, EAF6

Genes in model organisms
  Homo sapiens (human): MEAF6
  Mus musculus (house mouse): Meaf6
  Drosophila melanogaster (fruit fly): Eaf6
  Caenorhabditis elegans (nematode): B0025.4
  Saccharomyces cerevisiae (budding yeast): EAF6
  Arabidopsis thaliana (thale cress): AT4G14385
  Rattus norvegicus (rat): Meaf6
  Danio rerio (zebrafish): meaf6
  Schizosaccharomyces pombe (fission yeast): eaf6
  Oryza sativa japonica (Japanese rice): 136354721, 4324287, 4352029

References
  Doyon Y et al. Structural and functional conservation of the NuA4 histone acetyltransferase complex from yeast to humans. Mol Cell Biol 24:1884-96 (2004) doi:10.1128/MCB.24.5.1884-1896.2004
